# protein SSXT
KEGG ortholog K15623
Symbol: SS18, SSXT, SYT, CREST

[Pathways]
ATP-dependent chromatin remodeling (map03082)
Transcriptional misregulation in cancer (map05202)

[Functional classification]
KEGG Orthology (KO) > Brite Hierarchies > Protein families: genetic information processing > Chromosome and associated proteins
Chromosome and associated proteins > Eukaryotic type > Chromatin remodeling factors > BAF complex
Chromosome and associated proteins > Eukaryotic type > Chromatin remodeling factors > GBAF(ncBAF) complex

[Genes in model organisms]
Homo sapiens (human): SS18L1, SS18
Mus musculus (house mouse): Ss18, Ss18l1
Rattus norvegicus (rat): Ss18l1, Ss18
Danio rerio (zebrafish): ss18

[References]
Clark J et al. Identification of novel genes, SYT and SSX, involved in the t(X;18)(p11.2;q11.2) translocation found in human synovial sarcoma. Nat Genet 7:502-8 (1994) PMID:7951320
Yano M et al. SYT-SSX fusion genes in synovial sarcoma of the thorax. Lung Cancer 44:391-7 (2004) doi:10.1016/j.lungcan.2003.11.011
Aizawa H et al. Dendrite development regulated by CREST, a calcium-regulated transcriptional activator. Science 303:197-202 (2004) doi:10.1126/science.1089845
